MNXR178871: TRANS-RXNAVI-26524.ce.brachyexp.CPD-3782_CPD-3782

Reaction: PMF (MNXM01) [side 1] + alpha-cyclodextrin (MNXM740657) [side 1] = PMF (MNXM01) [side 2] + alpha-cyclodextrin (MNXM740657) [side 2]
Mass and charge balanced. Transport between compartments.

The same reaction in each source database:
- ModelSEED rxn29584 (TRANS-RXNAVI-26524.ce.brachyexp.CPD-3782_CPD-3782): H+ [outside] + a-cyclodextrin [outside] = H+ [inside] + a-cyclodextrin [inside]
